Curated chemical-gene interactions, Comparative Toxicogenomics Database
Organism: Homo sapiens

The compound results in increased expression of mRNA:
- CXCL10, CXCL8, HMOX1 (PMID 25091725)
- CCL2, TNF (PMID 26641773)

Interactions in context:
- the compound inhibits the reaction [TNF protein results in increased expression of CCL17 mRNA] (PMID 28949055)
- the compound inhibits the reaction [TNF protein results in increased expression of CCL22 mRNA] (PMID 28949055)
- DEK protein results in increased secretion of the compound (PMID 28558019)
- the compound inhibits the reaction [[IFNG protein co-treated with TNF protein] results in increased phosphorylation of RELA protein] (PMID 28949055)
- the compound inhibits the reaction [Acrolein results in increased expression of MMP9 protein] (PMID 19371603)
- the compound inhibits the reaction [SLC22A11 protein results in increased uptake of estrone sulfate] (PMID 16135657)
- Benzbromarone inhibits the reaction [SLC22A12 protein results in increased uptake of the compound] (PMID 16135657)
- SLC22A12 protein results in increased uptake of the compound (PMID 16135657)
- Uric Acid inhibits the reaction [SLC22A12 protein results in increased uptake of the compound] (PMID 16135657)

Effects on cell and tissue processes:
- [the compound results in decreased activity of Superoxides] inhibits the reaction [Nitric Oxide results in increased apoptotic process], in Megakaryocytes, Cell Line (PMID 10828028)
- the compound results in decreased cell growth, in Monocytes, Cell Line (PMID 25091725)
- [shuanghuang shengbai affects xanthine metabolic process] which affects the abundance of the compound, in Lung, Cell Line, Tumor, Serum (PMID 36933457)

Compound: Oxypurinol (MeSH D010117)
